Perillyl alcohol (cpd01614) in ModelSEED biochemistry

formula C10H16O, charge 0, mass 152.0; SMILES C=C(C)[C@@H]1CC=C(CO)CC1; InChIKey NDTYTMIUWGWIMO-SNVBAGLBSA-N

Synonyms: (-)-Perillyl alcohol; (-)-Perillylalcohol; (-)-perillyl alcohol; (4S)-perillyl alcohol; (S)-perillyl alcohol; 4-isopropenylcyclohex-1-en-1-ylmethanol; [(4S)-4-(prop-1-en-2-yl)cyclohex-1-en-1-yl]methanol; p-Mentha-1,8-dien-7-ol

KEGG C02452; MetaCyc CPD-261; ChEBI 10782; BiGG perillyl

Formed in:
- NADPH + O2 + H+ + Limonene => H2O + NADP + Perillyl alcohol (rxn01788, EC 1.14.13.49)
- NADPH + (R)-(+)-Citronellal => NADP + 3 H+ + Perillyl alcohol (rxn35947, EC 1.1.1.71)
- NADH + (R)-(+)-Citronellal => NAD + 3 H+ + Perillyl alcohol (rxn35948, EC 1.1.1.71)
- NADPH + (S)-(-)-Citronellal => NADP + 3 H+ + Perillyl alcohol (rxn36036, EC 1.1.1.71)
- NADH + (S)-(-)-Citronellal => NAD + 3 H+ + Perillyl alcohol (rxn36037, EC 1.1.1.71)
- NADPH + Decanal => NADP + 5 H+ + Perillyl alcohol (rxn36038, EC 1.1.1.71)
- NADH + Decanal => NAD + 5 H+ + Perillyl alcohol (rxn36039, EC 1.1.1.71)
- NADPH + Geranial => NADP + H+ + Perillyl alcohol (rxn36040, EC 1.1.1.71)
- NADH + Geranial => NAD + H+ + Perillyl alcohol (rxn36041, EC 1.1.1.71)
- O2 + Limonene + Reduced flavin <=> H2O + H+ + Perillyl alcohol + Flavin (rxn45388, EC 1.14.14.52)
- O2 + Limonene + reduced [NADPH--hemoprotein reductase] <=> H2O + H+ + Perillyl alcohol + oxidized [NADPH--hemoprotein reductase] (rxn49547)
- H2O + Limonene + Sulfur-Acceptors <=> 2 H+ + Perillyl alcohol + Donor-H2 (rxn55284)
- H2O + Limonene + Acceptor <=> Perillyl alcohol + Donor-H2 (rxn57797)
- O2 + 2 H+ + Limonene + 2 Reduced-ferredoxins <=> H2O + Perillyl alcohol + 2 Oxidized-ferredoxins (rxn60424)
Consumed in:
- NAD + Perillyl alcohol <=> NADH + H+ + Perillaldehyde (rxn02772, EC 1.1.1.144)
- NADP + H+ + Perillyl alcohol <=> NADPH + 4-isopropylcyclohexenecarbaldehyde (rxn35882, EC 1.1.1.71)
- NAD + H+ + Perillyl alcohol <=> NADH + 4-isopropylcyclohexenecarbaldehyde (rxn35883, EC 1.1.1.71)
- O2 + Perillyl alcohol + Reduced flavin <=> 2 H2O + H+ + Flavin + (-)-perillyl aldehyde (rxn47521)
- NAD + Perillyl alcohol <=> NADH + H+ + (-)-perillyl aldehyde (rxn60264)